Reaction: 3-methylcyclohexanone (MNXM115351) + H(+) (MNXM1) + NADPH (MNXM738702) = 3-Methylcyclohexanol (MNXM36623) + NADP(+) (MNXM5)
Mass and charge balanced.
Compounds:
- 3-methylcyclohexanone (MNXM115351; chebi:195391), C7H12O, charge 0, SMILES CC1CCCC(=O)C1
- H(+) (MNXM1; mnx:PROTON), H, charge 1, SMILES [H+]
- NADPH (MNXM738702; chebi:57783), C21H26N7O17P3, charge -4, SMILES NC(=O)C1=CN([C@@H]2O[C@H](COP(=O)([O-])OP(=O)([O-])OC[C@H]3O[C@@H](N4C=NC5=C4N=CN=C5N)[C@H](OP(=O)([O-])[O-])[C@@H]3O)[C@@H](O)[C@H]2O)C=CC1
- 3-Methylcyclohexanol (MNXM36623; chebi:195740), C7H14O, charge 0, SMILES CC1CCCC(O)C1
- NADP(+) (MNXM5; chebi:58349), C21H25N7O17P3, charge -3, SMILES NC(=O)C1=CC=C[N+]([C@@H]2O[C@H](COP(=O)([O-])OP(=O)([O-])OC[C@H]3O[C@@H](N4C=NC5=C4N=CN=C5N)[C@H](OP(=O)([O-])[O-])[C@@H]3O)[C@@H](O)[C@H]2O)=C1

The same reaction in each source database:
- SABIO-RK: H+ + NADPH + 3-Methylcyclohexanone = NADP+ + 3-Methylcyclohexanol

Names: tropinone reductase I
EC numbers: 1.1.1; 1.1.1.206 (tropinone reductase I)
Source identifiers: SABIO-RK 14730
MetaNetX MNXR172562
